Increased, recruitment of inflammatory cells leads to Increase, Reactive oxygen species
Key event relationship 1964, AOP-Wiki
Upstream event: Increased, recruitment of inflammatory cells
Downstream event: Increase, Reactive oxygen species

Part of:
- Frustrated phagocytosis-induced lung cancer (AOP 303)
- Frustrated phagocytosis leads to malignant mesothelioma (AOP 409)